Heme salvage and degradation

Organism: Theileria parva Muguga
Source: Library of Apicomplexan Metabolic Pathways (LAMP)

Porphyrins are organic aromatic compounds composed of four pyrrole rings interconnected to each other and to the Fe2+ ion. Porphyrins are essential cofactors of many proteins including cytochrome proteins and haemoglobin and myoglobin in humans. The first step in the production of porphyrin in animals is the mitochondrial formation of delta-aminolevulinate from glycine and succinyl-CoA. In humans, this aminolevulinate is then transported to cytosol where the 4-step conversion into Coproporphyrinogen III occurs. The remaining processing of this intermediate to protoporphyrin IX and then to heme takes place in mitochondrion.
The cytochrome proteins in Plasmodium falciparum and Toxoplasma gondii require de novo synthesis of porphyrin. Although P. falciparum obtains heme from host haemoglobin digestion, it cannot utilise them for biosynthesis of its own porphyrin-containing proteins [1] and converts them to hemozoin [2]. The orthologs of the enzymes of de novo heme biosynthesis in P. falciparum and T. gondii are absent in Theileria and Babesia genomes. The only enzyme present in the gene models of Babesia bovis is aminolevulinate dehydratase, the enzyme catalysing the second step of the pathway. This enzyme is absent in Theileria genomes. B. bovis digest haemoglobin and can crystallise heme to the disposal product, hemozoin as in P. falciparum [3]. In addition, heme oxygenase enzyme present in P. falciparum and absent in T. gondii is also present in Piroplasma genomes suggesting the presence of alternative route of heme disposal.
Examples of other heme containing proteins in Theileria parva genome

Enzymes:
- Heme oxygenase; EC Number: 1.4.99.3; Gene id: TP01_0873
- Cytochrome c heme lyase; EC Number: 4.4.1.17; Gene id: TP01_0886
- Cytochrome c heme lyase; EC Number: 4.4.1.17; Gene id: TP02_0784
- Cytochrome c; EC Number: none; Gene id: TP02_0396
- Guanylyl cyclase beta; EC Number: 4.6.1.2; Gene id: TP02_0848
- Cytochrome c2 precursor; EC Number: none; Gene id: TP04_0712
- Cytochrome c1; EC Number: none; Gene id: TP04_0384
